Biosynthesis of paenibacillin in Paenibacillus polymyxa OSY-DF

Organism: Paenibacillus polymyxa OSY-DF (NCBI taxon 1156938)
Biosynthetic class: ribosomal, RiPP (RiPP type Lanthipeptide)
Locus: JQ728481.1
Annotation: completeness unknown, quality questionable.

Compounds
- paenibacillin: bioactivity: antibacterial

Genes, in cluster order
- paenA (AFS60100.1): PaenA
- paenP (AFS60101.1): PaenP. predicted role: biosynthetic, additional; domains Peptidase_S8
- paenB (AFS60102.1): PaenB. predicted role: biosynthetic; domains Lant_dehydr_N, Lanthipeptide_LanB_RRE, Lant_dehydr_C
- paenC (AFS60103.1): PaenC. predicted role: biosynthetic; domains LANC_like
- paenI (AFS60104.1): PaenI
- paenT (AFS60105.1): PaenT. predicted role: transport
- agrB (AFS60106.1): AgrB. predicted role: biosynthetic; domains AgrB
- agrD (AFS60107.1): AgrD
- agrA (AFS60108.1): histidine kinase
- agrC (AFS60109.1): AgrC
- paenN (AFS60110.1): PaenN

References: PMID 17071789